Reaction: tRNA precursor (MNXM5965) + H2O (WATER) = Oligonucleotide (MNXM741501) + tRNA (MNXM91319)
Not balanced or not checked.
Compounds:
- tRNA precursor (MNXM5965; chebi:10668), C15H25O16P2*3, charge 0, SMILES [*][C@@H]1O[C@H](COP(=O)(O)O[C@H]2[C@@H](O)[C@H]([*])O[C@@H]2COP(=O)(O)O[C@H]2[C@@H](O)[C@H]([*])O[C@@H]2CO)[C@@H](O)[C@H]1O
- H2O (WATER; mnx:WATER), H2O, charge 0, SMILES [H]O[H]
- Oligonucleotide (MNXM741501; sabiorkM:5322), C15H25O13P2*3, charge 0, SMILES [*]C1CC(O)C(COP(=O)(O)OC2CC([*])OC2COP(=O)(O)OC2CC([*])OC2CO)O1
- tRNA (MNXM91319; keggC:C00066), C15H25O16P2*3, charge 0, SMILES [*][C@@H]1O[C@H](COP(=O)(O)O[C@H]2[C@@H](O)[C@H]([*])O[C@@H]2COP(=O)(O)O[C@H]2[C@@H](O)[C@H]([*])O[C@@H]2CO)[C@@H](O)[C@H]1O

The same reaction in each source database:
- SABIO-RK: H2O + tRNA precursor = tRNA + Oligonucleotide

Names: ribonuclease P
EC numbers: 3.1.26.5 (ribonuclease P)
Source identifiers: SABIO-RK 13666
MetaNetX MNXR132220
